RPR2 (SGD:S000001454)
GO-CAM causal activity model. Organism: Saccharomyces cerevisiae S288C.

Annotated activities:
- RPR2 acts in tRNA processing [PMID 9620854]
- RPR2 acts in intronic box C/D snoRNA processing [PMID 18713869]
- RPR2 has zinc ion binding [PMID 30358795]
Other statements:
- RPR2 (contributes to ribonuclease P activity) [PMID 19095620]
- RPR2 (part of nucleolar ribonuclease P complex) [PMID 19095620]